Signalling family: PD-L1 signalling
Organism: Mus musculus
Source: CellChatDB v2

Ligand -> receptor pairs (+ joins subunits):
1. Cd274 -> Pdcd1 (cell-cell contact; PMID 23954143)

Ligand-side genes: Cd274 (Programmed cell death 1 ligand 1)
Receptor genes: Pdcd1 (Programmed cell death protein 1)